alkane biosynthesis II

Organisms with evidence: Botryococcus braunii BOT88-2, Pisum sativum
Source: MetaCyc

Reactions in order:
1. a long-chain fatty acid + coenzyme A + ATP => a long-chain fatty acyl-CoA + diphosphate + AMP (EC 6.2.1.3; RXN-7904)
   enzyme: long-chain-fatty-acid-CoA ligase [Arabidopsis thaliana], encoded by LACS5 (At4g11030), LACS3 (At1g64400), LACS1 (At2g47240), LACS4 (At4g23850), LACS8 (At2g04350)
   enzyme: long-chain-fatty-acid-CoA ligase [Arabidopsis thaliana], encoded by LACS9 (At1g77590); located in plastid envelope
   enzyme: long-chain acyl-CoA synthetase [Arabidopsis thaliana], encoded by LACS7 (At5g27600), LACS6 (At3g05970); located in peroxisome
   enzyme: Very long-chain acyl-CoA synthetase [Homo sapiens], encoded by SLC27A2 (O14975); located in peroxisomal membrane, endoplasmic reticulum, peroxisomal lumen
   enzyme: long-chain acyl-CoA synthetase [Rattus norvegicus], encoded by Acs1 (P18163); cofactors: Mg2+; inhibited by triacsin C (competitive), 5,8,11,14-icosatetraynoate; located in endoplasmic reticulum membrane, mitochondrion
   enzyme: long-chain-fatty-acid—CoA ligase [Homo sapiens], encoded by ACSL1 (P33121)
   enzyme: long-chain-fatty-acid—CoA ligase, gene not recorded
   enzyme: long-chain-fatty-acid-CoA ligase [Botryococcus braunii], encoded by FX056196
2. a long-chain fatty acyl-CoA + NADH + H+ => a long-chain fatty aldehyde + coenzyme A + NAD+ (EC 1.2.1.-; RXN-13273)
   enzyme: acyl-CoA reductase (NADH) [Botryococcus braunii], encoded by P93052
   enzyme: long-chain acyl-CoA reductase [Botryococcus braunii], encoded by U80676 (Q7M1E9)
3. a long-chain fatty aldehyde => a long-chain alkane + carbon monoxide (EC 4.1.99.-; RXN-13281)
   enzyme: aldehyde decarbonylase, gene not recorded; cofactors: Cu2+; activated by a phosphatidylcholine; inhibited by oxygen, o-phenanthroline, NADPH, dithioerythritol

Genes (14): LACS5, LACS9, LACS3, LACS7, LACS1, LACS4, SLC27A2, LACS6, Acs1, LACS8, ACSL1, FX056196, P93052, U80676

Identifier: PWY-7033
Pathway class: Alkane Biosynthesis
Linked pathways: a long-chain acyl-CoA -> very long chain fatty acid biosynthesis I
Expected taxonomic range: Fungi; Viridiplantae
Expected taxonomic range: Fungi; Viridiplantae
References: PMID 15170379, 3343228, 12495426, 1898004, 1608940, 12467640, 15630516, 6025301, 7937826, 18251711, 10845712, 18957585, 10406089, 7649295, 21341652, 17731762

Summary:
General Background

Organisms produce hydrocarbons of different types by different mechanisms. Several mechanisms have been described for the production of hydrocarbons from fatty acids or their intermediates, including synthesis of alkanes from fatty aldehydes by decarbonylation (see alkane biosynthesis I and alkane biosynthesis II), synthesis of long-chain olefins by head-to head condensation of fatty acids (see for example hentriaconta-3,6,9,12,15,19,22,25,28-nonaene biosynthesis), and production of alkenes from fatty acids by decarboxylation (see terminal olefins biosynthesis I and terminal olefins biosynthesis II).

Botryococcus braunii, a green colonial microalga, is regarded as a potential source of biofuel because of its ability to produce large amounts of hydrocarbons. Depending on the strain and growth conditions, up to 75% of algal dry mass can be hydrocarbons. Different strains of Botryococcus braunii produce different hydrocarbons. Three races have been documented: Botryococcus braunii BOT88-2 (A race) produces odd numbered (C25 to C31) n-alkadienes and trienes, Botryococcus braunii BOT22 (B race) produces triterpenoid hydrocarbons known as botryococcenes (CnH2n-10, n = 30-37) of isoprenoid origin [Chisti80], and the L race produces lycopadiene, a C40 tetraterpene [Metzger90].

About This Pathway

Alkanes are produced in multiple organisms - for example, in the production of plant cuticular waxes [PMID 18251711], as insect pheromones [PMID 7937826, 10406089], in green algae [PMID 1898004, 15630516], in fungi [PMID 18957585] and in bacteria [PMID 6025301, 15170379], especially cyanobacteria, which produce mostly pentadecane and heptadecane [PMID 17731762, 12495426].

The alkanes are typically produced from long-chain and very-long chain (20-34) fatty acids that are produced from the "standard" C16 and C18 fatty acids by specialized fatty acid synthases, known as elongases (see very long chain fatty acid biosynthesis I). These fatty acids are converted to alkanes in three steps - activation of the fatty acid by an acyl-carrier-protein or coenzyme A, reduction of the activated fatty acid to an aldehyde, and decarbonylation of the aldehyde, resulting in an alkane that is one carbon short of the original fatty acid [PMID 3343228, 1608940, 12467640]. Since most fatty acids have an even number of carbons (fatty acids are synthesized by the addition of two carbon units), the resulting alkanes have an odd number of carbons.

Botryococcus braunii BOT88-2 produces alkanes when grown anaerobically. The pathway leading to alkane production begins with fatty acids that are activated to a CoA derivative and reduced to aldehydes by an NADH-dependent acyl-CoA reductase (NADH) [PMID 1898004, 7649295]. The aldehydes are decarbonylated into alkanes by an aldehyde decarbonylase, a cobalt-depndent, integral membrane protein [PMID 1608940]. Unlike cyanobacterial decarbonylases that produce formate [PMID 21341652], the decarbonylases from higher plants and green algae produce carbon monoxide [PMID 1608940, 10845712].
